A mathematical model

Component wal_environment
  values: C_m = 0.58 microF per cm2, gam = 2.79, R_a = 150 ohm cm2, tsi = 1e-06 centi metre, tsi2 = 0.0025 centi metre, tsi3 = 0.0005 centi metre, FF = 96485 C per mol, tau_K = 559 millisecond, tau_Na = 559 millisecond, f_T = 0.00174, tau_K2 = 40229.9 millisecond, tau_Na2 = 40229.9 millisecond, I_K_rest = 0.34 microA per cm2, I_Na_rest = -0.43 microA per cm2, alpha_h_bar = 0.0081 per millisecond, alpha_m_bar = 0.288 per millisecond per millivolt, alpha_n_bar = 0.0131 per millisecond per millivolt, beta_h_bar = 4.38 per millisecond, beta_m_bar = 1.38 per millisecond, beta_n_bar = 0.067 per millisecond, V_m = -46 millivolt, V_n = -40 millivolt, V_h = -45 millivolt, V_a = 70 millivolt, V_S_inf = -68 millivolt, V_h_K_inf = -40 millivolt, A_a = 150 millivolt, A_S_inf = 7.1 millivolt, A_h_K_inf = 7.5 millivolt, K_alpha_h = 14.7 millivolt, K_beta_h = 9 millivolt, K_alpha_m = 10 millivolt, K_alpha_n = 7 millivolt, K_beta_m = 18 millivolt, K_beta_n = 40 millivolt, RR = 8314.41 milliJ per degreeK per mol, TT = 293 degreeK, g_Cl_bar = 3.275 milliS per cm2, g_K_bar = 10.8 milliS per cm2, g_Na_bar = 134 milliS per cm2, G_K = 1.85 milliS per cm2, del = 0.4, K_K = 950 milliM2, K_S = 1 milliM2, K_m_K = 1 milliM, K_m_Na = 13 milliM, S_i = 10 milliM, J_NaK_bar = 0.0001656 micro mol per cm2 per second, V_tau = 70 millivolt, vS = -79.974 millivolt, vT = -80.2 millivolt, K_t = 5.9 milliM, K_i = 150.9 milliM, K_e = 5.9 milliM, Na_i = 12.7 milliM, Na_t = 133 milliM, Na_e = 133 milliM, eta_Cl = 0.1, eta_IR = 1, eta_DR = 0.45, eta_Na = 0.1, eta_NaK = 0.1
  I_T = 1000 / 1 * (vS - vT) / R_a
  d(vS)/dtime = -(I_ionic_s + I_T) / C_m
  d(vT)/dtime = -(I_ionic_t - I_T / gam) / C_m
  I_ionic_s = I_Cl + I_IR + I_DR + I_Na + I_NaK + -I_HH
  I_ionic_t = I_Cl_t + I_IR_t + I_DR_t + I_Na_t + I_NaK_t
  d(K_i)/dtime = (-f_T) * (I_IR_t + I_DR_t + I_K_rest + (-2) * I_NaK_t) / (1000 / 1 * FF * tsi) - (I_IR + I_DR + I_K_rest + (-2) * I_NaK) / (1000 / 1 * FF * tsi2)
  d(K_t)/dtime = (I_IR_t + I_DR_t + I_K_rest + (-2) * I_NaK_t) / (1000 / 1 * FF * tsi) - (K_t - K_e) / tau_K
  d(K_e)/dtime = (I_IR + I_DR + I_K_rest + (-2) * I_NaK) / (1000 / 1 * FF * tsi3) + (K_t - K_e) / tau_K2
  d(Na_i)/dtime = (-f_T) * (I_Na_t + I_Na_rest + 3 * I_NaK_t) / (1000 / 1 * FF * tsi) - (I_Na + I_Na_rest + 3 * I_NaK) / (1000 / 1 * FF * tsi2)
  d(Na_t)/dtime = (I_Na_t + I_Na_rest + 3 * I_NaK_t) / (1000 / 1 * FF * tsi) - (Na_t - Na_e) / tau_Na
  d(Na_e)/dtime = (I_Na + I_Na_rest + 3 * I_NaK) / (1000 / 1 * FF * tsi3) + (Na_t - Na_e) / tau_Na2
  E_K = RR * TT / FF * ln(K_e / K_i)
  E_K_t = RR * TT / FF * ln(K_t / K_i)
  Cl_i = 156.5 / (5 + exp((-FF) * E_K / (RR * TT)))
  Cl_o = 156.5 - 5 * Cl_i
  Cl_i_t = 156.5 / (5 + exp((-FF) * E_K_t / (RR * TT)))
  Cl_o_t = 156.5 - 5 * Cl_i_t
  J_K = vS * (K_i - K_e * exp((-1) * FF * vS / (RR * TT))) / (1 - exp((-1) * FF * vS / (RR * TT)))
  J_K_t = vT * (K_i - K_t * exp((-1) * FF * vT / (RR * TT))) / (1 - exp((-1) * FF * vT / (RR * TT)))
  I_HH = {150 if time >= 0 and time < 0.5; 150 if time >= 50 and time < 50.5; 150 if time >= 100 and time < 100.5; 150 if time >= 150 and time < 150.5; 150 if time >= 200 and time < 200.5; 150 if time >= 250 and time < 250.5; 150 if time >= 300 and time < 300.5; 150 if time >= 350 and time < 350.5; 150 if time >= 400 and time < 400.5; otherwise 0}
Component sarco_Cl_channel
  a = 1 / (1 + exp((vS - V_a) / A_a))
  J_Cl = vS * (Cl_i - Cl_o * exp(FF * vS / (RR * TT))) / (1 - exp(FF * vS / (RR * TT)))
  g_Cl = g_Cl_bar * a^4
  I_Cl = g_Cl * J_Cl / 45
Component sarco_IR_channel
  K_R = K_e * exp((-del) * E_K * FF / (RR * TT))
  g_IR_bar = G_K * K_R^2 / (K_K + K_R^2)
  y = 1 - (1 + K_S * (1 + K_R^2 / K_K) / (S_i^2 * exp(2 * (1 - del) * vS * FF / (RR * TT))))^(-1)
  g_IR = g_IR_bar * y
  I_IR = g_IR * {1 if J_K > 0; otherwise 0} * J_K / 50
Component sarco_DR_channel
  values: n = 0.009466, h_K = 0.9952
  alpha_n = alpha_n_bar * (vS - V_n) / (1 - exp(-(vS - V_n) / K_alpha_n))
  beta_n = beta_n_bar * exp(-(vS - V_n) / K_beta_n)
  h_K_inf = 1 / (1 + exp((vS - V_h_K_inf) / A_h_K_inf))
  tau_h_K = 1000 * exp(-(vS + 40) / 25.75)
  d(n)/dtime = alpha_n * (1 - n) - beta_n * n
  d(h_K)/dtime = (h_K_inf - h_K) / tau_h_K
  g_DR = g_K_bar * n^4 * h_K
  I_DR = g_DR * J_K / 50
Component sarco_Na_channel
  values: m = 0.0358, h = 0.4981, S = 0.581
  alpha_h = alpha_h_bar * exp(-(vS - V_h) / K_alpha_h)
  beta_h = beta_h_bar / (1 + exp(-(vS - V_h) / K_beta_h))
  alpha_m = alpha_m_bar * (vS - V_m) / (1 - exp(-(vS - V_m) / K_alpha_m))
  beta_m = beta_m_bar * exp(-(vS - V_m) / K_beta_m)
  S_inf = 1 / (1 + exp((vS - V_S_inf) / A_S_inf))
  tau_S = 8571 / (0.2 + 5.65 * ((vS + V_tau) / 100)^2)
  J_Na = vS * (Na_i - Na_e * exp((-1) * FF * vS / (RR * TT))) / (1 - exp((-1) * FF * vS / (RR * TT)))
  d(m)/dtime = alpha_m * (1 - m) - beta_m * m
  d(h)/dtime = alpha_h * (1 - h) - beta_h * h
  d(S)/dtime = (S_inf - S) / tau_S
  g_Na = g_Na_bar * m^3 * h * S
  I_Na = g_Na * J_Na / 75
Component sarco_NaK_channel
  sig = 1 / 7 * (exp(Na_e / 67.3) - 1)
  f1 = (1 + 0.12 * exp((-0.1) * vS * FF / (RR * TT)) + 0.04 * sig * exp(-vS * FF / (RR * TT)))^(-1)
  I_NaK_bar = FF * J_NaK_bar / ((1 + K_m_K / K_e)^2 * (1 + K_m_Na / Na_i)^3)
  I_NaK = I_NaK_bar * f1
Component t_Cl_channel
  a_t = 1 / (1 + exp((vT - V_a) / A_a))
  J_Cl_t = vT * (Cl_i_t - Cl_o_t * exp(FF * vT / (RR * TT))) / (1 - exp(FF * vT / (RR * TT)))
  g_Cl_t = g_Cl_bar * a_t^4
  I_Cl_t = eta_Cl * g_Cl_t * J_Cl_t / 45
Component t_IR_channel
  K_R_t = K_t * exp((-del) * E_K_t * FF / (RR * TT))
  g_IR_bar_t = G_K * K_R_t^2 / (K_K + K_R_t^2)
  y_t = 1 - (1 + K_S * (1 + K_R_t^2 / K_K) / (S_i^2 * exp(2 * (1 - del) * vT * FF / (RR * TT))))^(-1)
  g_IR_t = g_IR_bar_t * y_t
  I_IR_t = eta_IR * g_IR_t * J_K_t / 50
Component t_DR_channel
  values: n_t = 0.009466, h_K_t = 0.9952
  alpha_n_t = alpha_n_bar * (vT - V_n) / (1 - exp(-(vT - V_n) / K_alpha_n))
  beta_n_t = beta_n_bar * exp(-(vT - V_n) / K_beta_n)
  h_K_inf_t = 1 / (1 + exp((vT - V_h_K_inf) / A_h_K_inf))
  tau_h_K_t = 1 * exp(-(vT + 40) / 25.75)
  d(n_t)/dtime = alpha_n_t * (1 - n_t) - beta_n_t * n_t
  d(h_K_t)/dtime = (h_K_inf_t - h_K_t) / tau_h_K_t
  g_DR_t = g_K_bar * n_t^4 * h_K_t
  I_DR_t = eta_DR * g_DR_t * J_K_t / 50
Component t_Na_channel
  values: m_t = 0.0358, h_t = 0.4981, S_t = 0.581
  alpha_h_t = alpha_h_bar * exp(-(vT - V_h) / K_alpha_h)
  beta_h_t = beta_h_bar / (1 + exp(-(vT - V_h) / K_beta_h))
  alpha_m_t = alpha_m_bar * (vT - V_m) / (1 - exp(-(vT - V_m) / K_alpha_m))
  beta_m_t = beta_m_bar * exp(-(vT - V_m) / K_beta_m)
  S_inf_t = 1 / (1 + exp((vT - V_S_inf) / A_S_inf))
  tau_S_t = 8571 / (0.2 + 5.65 * ((vT + V_tau) / 100)^2)
  J_Na_t = vT * (Na_i - Na_t * exp((-1) * FF * vT / (RR * TT))) / (1 - exp((-1) * FF * vT / (RR * TT)))
  d(m_t)/dtime = alpha_m_t * (1 - m_t) - beta_m_t * m_t
  d(h_t)/dtime = alpha_h_t * (1 - h_t) - beta_h_t * h_t
  d(S_t)/dtime = (S_inf_t - S_t) / tau_S_t
  g_Na_t = g_Na_bar * m_t^3 * h_t * S_t
  I_Na_t = eta_Na * g_Na_t * J_Na_t / 75
Component t_NaK_channel
  sig_t = 1 / 7 * (exp(Na_t / 67.3) - 1)
  f1_t = (1 + 0.12 * exp((-0.1) * vT * FF / (RR * TT)) + 0.04 * sig_t * exp(-vT * FF / (RR * TT)))^(-1)
  I_NaK_bar_t = FF * J_NaK_bar / ((1 + K_m_K / K_t)^2 * (1 + K_m_Na / Na_i)^3)
  I_NaK_t = eta_NaK * I_NaK_bar_t * f1_t
Component sternrios
  values: O_0 = 0, O_1 = 0, O_2 = 0, O_3 = 0, O_4 = 0, k_L = 0.002 per millisecond, k_Lm = 1000 per millisecond, f = 0.2, alpha1 = 0.2 per millisecond, K = 4.5 millivolt, Vbar = -20 millivolt, C_0 = 1, C_1 = 0, C_2 = 0, C_3 = 0, C_4 = 0
  k_C = 0.5 * alpha1 * exp((vT - Vbar) / (8 * K))
  k_Cm = 0.5 * alpha1 * exp((Vbar - vT) / (8 * K))
  d(C_0)/dtime = (-k_L) * C_0 + k_Lm * O_0 + (-4) * k_C * C_0 + k_Cm * C_1
  d(O_0)/dtime = k_L * C_0 + (-k_Lm) * O_0 + (-4) * k_C * O_0 / f + f * k_Cm * O_1
  d(C_1)/dtime = 4 * k_C * C_0 + (-k_Cm) * C_1 + (-k_L) * C_1 / f + f * k_Lm * O_1 + (-3) * k_C * C_1 + 2 * k_Cm * C_2
  d(O_1)/dtime = k_L * C_1 / f + (-k_Lm) * f * O_1 + 4 * k_C * O_0 / f + (-f) * k_Cm * O_1 + (-3) * k_C * O_1 / f + 2 * f * k_Cm * O_2
  d(C_2)/dtime = 3 * k_C * C_1 + (-2) * k_Cm * C_2 + (-k_L) * C_2 / f^2 + f^2 * k_Lm * O_2 + (-2) * k_C * C_2 + 3 * k_Cm * C_3
  d(O_2)/dtime = 3 * k_C * O_1 / f + (-2) * f * k_Cm * O_2 + k_L * C_2 / f^2 + (-k_Lm) * f^2 * O_2 + (-2) * k_C * O_2 / f + 3 * f * k_Cm * O_3
  d(C_3)/dtime = 2 * k_C * C_2 + (-3) * k_Cm * C_3 + (-k_L) * C_3 / f^3 + k_Lm * f^3 * O_3 + (-k_C) * C_3 + 4 * k_Cm * C_4
  d(O_3)/dtime = k_L * C_3 / f^3 + (-k_Lm) * f^3 * O_3 + 2 * k_C * O_2 / f + (-3) * k_Cm * f * O_3 + (-k_C) * O_3 / f + 4 * f * k_Cm * O_4
  d(C_4)/dtime = k_C * C_3 + (-4) * k_Cm * C_4 + (-k_L) * C_4 / f^4 + k_Lm * f^4 * O_4
  d(O_4)/dtime = k_C * O_3 / f + (-4) * f * k_Cm * O_4 + k_L * C_4 / f^4 + (-k_Lm) * f^4 * O_4
Component razumova
  values: nu_SR = 2.4375 micromolar per millisecond micrometre3, K_SR = 1 micromolar, L_e = 4e-05 micrometre3 per millisecond, tau_R = 0.75 micrometre3 per millisecond, tau_SR_R = 0.75 micrometre3 per millisecond, L_x = 1.1 micrometre, R_R = 0.5 micrometre, k_T_on = 0.0885 per micromolar per millisecond, k_T_off = 0.115 per millisecond, T_tot = 140 micromolar, k_P_on = 0 per micromolar per millisecond, k_P_off = 0 per millisecond, P_tot = 1500 micromolar, k_Mg_on = 0 per micromolar per millisecond, k_Mg_off = 0 per millisecond, k_Cs_on = 4e-06 per micromolar per millisecond, k_Cs_off = 0.005 per millisecond, Cs_tot = 31000 micromolar, k_CATP_on = 0.15 per micromolar per millisecond, k_CATP_off = 30 per millisecond, k_MATP_on = 0.0015 per micromolar per millisecond, k_MATP_off = 0.15 per millisecond, tau_ATP = 0.375 micrometre3 per millisecond, tau_Mg = 1.5 micrometre3 per millisecond, k_0_on = 0 per millisecond, k_0_off = 0.15 per millisecond, k_Ca_on = 0.15 per millisecond, k_Ca_off = 0.05 per millisecond, f_o = 0.5 per millisecond, f_p = 5 per millisecond, h_o = 0.08 per millisecond, h_p = 0.06 per millisecond, g_o = 0.04 per millisecond, b_p = 3.94e-06 per millisecond, k_p = 3.62e-06 micrometre3 per millisecond, A_p = 1 per milliM3 per millisecond, B_p = 0.0001 per milliM2 per millisecond, PP = 6 milliM2, Ca_1 = 0.1 micromolar, Ca_SR1 = 1500 micromolar, Ca_2 = 0.1 micromolar, Ca_SR2 = 1500 micromolar, Ca_T_2 = 25 micromolar, Ca_P1 = 615 micromolar, Ca_P2 = 615 micromolar, Mg_P1 = 811 micromolar, Mg_P2 = 811 micromolar, Ca_Cs1 = 16900 micromolar, Ca_Cs2 = 16900 micromolar, Ca_ATP1 = 0.4 micromolar, Ca_ATP2 = 0.4 micromolar, Mg_ATP1 = 7200 micromolar, Mg_ATP2 = 7200 micromolar, ATP1 = 799.6 micromolar, ATP2 = 799.6 micromolar, Mg1 = 1000 micromolar, Mg2 = 1000 micromolar, Ca_CaT2 = 3 micromolar, D_0 = 0.8 micromolar, D_1 = 1.2 micromolar, D_2 = 3 micromolar, A_1 = 0.3 micromolar, A_2 = 0.23 micromolar, P = 0.23 milliM, P_SR = 0.23 milliM, P_C_SR = 0.23 milliM, i2 = 60 micrometre3 per millisecond
  V_o = 0.95 * L_x * pi * R_R^2
  V_1 = 0.01 * V_o
  V_2 = 0.99 * V_o
  V_SR = 0.05 * L_x * pi * R_R^2
  V_SR1 = 0.01 * V_SR
  V_SR2 = 0.99 * V_SR
  T_0 = T_tot + -Ca_T_2 + -Ca_CaT2 + -D_0 + -D_1 + -D_2 + -A_1 + -A_2
  d(Ca_1)/dtime = i2 * (O_0 + O_1 + O_2 + O_3 + O_4) * (Ca_SR1 - Ca_1) / V_1 - nu_SR * Ca_1 / (Ca_1 + K_SR) / V_1 + L_e * (Ca_SR1 - Ca_1) / V_1 + (-tau_R) * (Ca_1 - Ca_2) / V_1 + -(k_P_on * Ca_1 * (P_tot + -Ca_P1 + -Mg_P1) + (-k_P_off) * Ca_P1) + -(k_CATP_on * Ca_1 * ATP1 + (-k_CATP_off) * Ca_ATP1)
  d(Ca_SR1)/dtime = (-i2 * (O_0 + O_1 + O_2 + O_3 + O_4)) * (Ca_SR1 - Ca_1) / V_SR1 + nu_SR * Ca_1 / (Ca_1 + K_SR) / V_SR1 + (-L_e) * (Ca_SR1 - Ca_1) / V_SR1 + (-tau_SR_R) * (Ca_SR1 - Ca_SR2) / V_SR1 + -(k_Cs_on * Ca_SR1 * (Cs_tot - Ca_Cs1) + (-k_Cs_off) * Ca_Cs1)
  d(Ca_2)/dtime = (-nu_SR) * Ca_2 / (Ca_2 + K_SR) / V_2 + L_e * (Ca_SR2 + -Ca_2) / V_2 + tau_R * (Ca_1 - Ca_2) / V_2 + -(k_T_on * Ca_2 * T_0 + (-k_T_off) * Ca_T_2 + k_T_on * Ca_2 * Ca_T_2 + (-k_T_off) * Ca_CaT2 + k_T_on * Ca_2 * D_0 + (-k_T_off) * D_1 + k_T_on * Ca_2 * D_1 + (-k_T_off) * D_2) + -(k_P_on * Ca_2 * (P_tot + -Ca_P2 + -Mg_P2) + (-k_P_off) * Ca_P2) + -(k_CATP_on * Ca_2 * ATP2 + (-k_CATP_off) * Ca_ATP2)
  d(Ca_SR2)/dtime = nu_SR * Ca_2 / (Ca_2 + K_SR) / V_SR2 + (-L_e) * (Ca_SR2 + -Ca_2) / V_SR2 + tau_SR_R * (Ca_SR1 + -Ca_SR2) / V_SR2 + -(k_Cs_on * Ca_SR2 * (Cs_tot + -Ca_Cs2) + (-k_Cs_off) * Ca_Cs2) - 1000 / 1 * (A_p * (P_SR * 0.001 / 1 * Ca_SR2 - PP) * {1 if P_SR * 0.001 / 1 * Ca_SR2 - PP > 0; otherwise 0} * 0.001 / 1 * P_SR * Ca_SR2 - B_p * P_C_SR * (PP - P_SR * 0.001 / 1 * Ca_SR2) * {1 if PP - P_SR * 0.001 / 1 * Ca_SR2 > 0; otherwise 0})
  d(Ca_T_2)/dtime = k_T_on * Ca_2 * T_0 + (-k_T_off) * Ca_T_2 + (-k_T_on) * Ca_2 * Ca_T_2 + k_T_off * Ca_CaT2 + (-k_0_on) * Ca_T_2 + k_0_off * D_1
  d(Ca_P1)/dtime = k_P_on * Ca_1 * (P_tot + -Ca_P1 + -Mg_P1) + (-k_P_off) * Ca_P1
  d(Ca_P2)/dtime = k_P_on * Ca_2 * (P_tot + -Ca_P2 + -Mg_P2) + (-k_P_off) * Ca_P2
  d(Mg_P1)/dtime = k_Mg_on * (P_tot + -Ca_P1 + -Mg_P1) * Mg1 + (-k_Mg_off) * Mg_P1
  d(Mg_P2)/dtime = k_Mg_on * (P_tot + -Ca_P2 + -Mg_P2) * Mg2 + (-k_Mg_off) * Mg_P2
  d(Ca_Cs1)/dtime = k_Cs_on * Ca_SR1 * (Cs_tot + -Ca_Cs1) + (-k_Cs_off) * Ca_Cs1
  d(Ca_Cs2)/dtime = k_Cs_on * Ca_SR2 * (Cs_tot + -Ca_Cs2) + (-k_Cs_off) * Ca_Cs2
  d(Ca_ATP1)/dtime = k_CATP_on * Ca_1 * ATP1 + (-k_CATP_off) * Ca_ATP1 + (-tau_ATP) * (Ca_ATP1 + -Ca_ATP2) / V_1
  d(Ca_ATP2)/dtime = k_CATP_on * Ca_2 * ATP2 + (-k_CATP_off) * Ca_ATP2 + tau_ATP * (Ca_ATP1 + -Ca_ATP2) / V_2
  d(Mg_ATP1)/dtime = k_MATP_on * Mg1 * ATP1 + (-k_MATP_off) * Mg_ATP1 + (-tau_ATP) * (Mg_ATP1 + -Mg_ATP2) / V_1
  d(Mg_ATP2)/dtime = k_MATP_on * Mg2 * ATP2 + (-k_MATP_off) * Mg_ATP2 + tau_ATP * (Mg_ATP1 + -Mg_ATP2) / V_2
  d(ATP1)/dtime = -(k_CATP_on * Ca_1 * ATP1 + (-k_CATP_off) * Ca_ATP1) + -(k_MATP_on * Mg1 * ATP1 + (-k_MATP_off) * Mg_ATP1) + (-tau_ATP) * (ATP1 + -ATP2) / V_1
  d(ATP2)/dtime = -(k_CATP_on * Ca_2 * ATP2 + (-k_CATP_off) * Ca_ATP2) + -(k_MATP_on * Mg2 * ATP2 + (-k_MATP_off) * Mg_ATP2) + tau_ATP * (ATP1 + -ATP2) / V_2
  d(Mg1)/dtime = -(k_Mg_on * (P_tot + -Ca_P1 + -Mg_P1) * Mg1 + (-k_Mg_off) * Mg_P1) + -(k_MATP_on * Mg1 * ATP1 + (-k_MATP_off) * Mg_ATP1) + (-tau_Mg) * (Mg1 + -Mg2) / V_1
  d(Mg2)/dtime = -(k_Mg_on * (P_tot + -Ca_P2 + -Mg_P2) * Mg2 + (-k_Mg_off) * Mg_P2) + -(k_MATP_on * Mg2 * ATP2 + (-k_MATP_off) * Mg_ATP2) + tau_Mg * (Mg1 + -Mg2) / V_2
  d(Ca_CaT2)/dtime = k_T_on * Ca_2 * Ca_T_2 + (-k_T_off) * Ca_CaT2 + (-k_Ca_on) * Ca_CaT2 + k_Ca_off * D_2
  d(D_0)/dtime = (-k_T_on) * Ca_2 * D_0 + k_T_off * D_1 + k_0_on * T_0 + (-k_0_off) * D_0
  d(D_1)/dtime = k_T_on * Ca_2 * D_0 + (-k_T_off) * D_1 + k_0_on * Ca_T_2 + (-k_0_off) * D_1 + (-k_T_on) * Ca_2 * D_1 + k_T_off * D_2
  d(D_2)/dtime = k_T_on * Ca_2 * D_1 + (-k_T_off) * D_2 + k_Ca_on * Ca_CaT2 + (-k_Ca_off) * D_2 + (-f_o) * D_2 + f_p * A_1 + g_o * A_2
  d(A_1)/dtime = f_o * D_2 + (-f_p) * A_1 + h_p * A_2 + (-h_o) * A_1
  d(A_2)/dtime = (-h_p) * A_2 + h_o * A_1 + (-g_o) * A_2
  d(P)/dtime = 0.001 / 1 * (h_o * A_1 - h_p * A_2) + (-1) * b_p * P + (-1) * k_p * (P - P_SR) / V_2
  d(P_SR)/dtime = k_p * (P - P_SR) / V_SR2 - 1 * (A_p * (P_SR * 0.001 / 1 * Ca_SR2 - PP) * {1 if P_SR * 0.001 / 1 * Ca_SR2 - PP > 0; otherwise 0} * 0.001 / 1 * P_SR * Ca_SR2 - B_p * P_C_SR * (PP - P_SR * 0.001 / 1 * Ca_SR2) * {1 if PP - P_SR * 0.001 / 1 * Ca_SR2 > 0; otherwise 0})
  d(P_C_SR)/dtime = 1 * (A_p * (P_SR * 0.001 / 1 * Ca_SR2 - PP) * {1 if P_SR * 0.001 / 1 * Ca_SR2 - PP > 0; otherwise 0} * 0.001 / 1 * P_SR * Ca_SR2 - B_p * P_C_SR * (PP - P_SR * 0.001 / 1 * Ca_SR2) * {1 if PP - P_SR * 0.001 / 1 * Ca_SR2 > 0; otherwise 0})

This is A mathematical model of fatigue in skeletal muscle force contraction (CellML model, repository ModelEngineering/ExplorerSB).

Publication: PMID 18080210

This cellML model is known to run in OpenCell, JSim and COR to recreate the published results. The units have been checked in COR and they are consistent in as much as they are known to be equivalent. This particular version of the CellML model represents slow twitch muscle.
Abstract: The ability for muscle to repeatedly generate force is limited by fatigue. The cellular mechanisms behind muscle fatigue are complex and potentially include breakdown at many points along the excitation–contraction pathway. In this paper we construct a mathematical model of the skeletal muscle excitation–contraction pathway based on the cellular biochemical events that link excitation to contraction. The model includes descriptions of membrane voltage, calcium cycling and crossbridge dynamics and was parameterised and validated using the response characteristics of mouse skeletal muscle to a range of electrical stimuli. This model was used to uncover the complexities of skeletal muscle fatigue. We also parameterised our model to describe force kinetics in fast and slow twitch fibre types, which have a number of biochemical and biophysical differences. How these differences interact to generate different force/fatigue responses in fast- and slow- twitch fibres is not well understood and we used our modelling approach to bring new insights to this relationship.
The complete original paper reference is cited below:
A mathematical model of fatigue in skeletal muscle force contraction, Paul R. Shorten, Paul O’Callaghan, John B. Davidson and Tanya K. Soboleva, 2007, Journal of Muscle Research and Cell Motility, 28, 293-313. PubMed ID: 18080210